Target: POLA2
Organism: Homo sapiens
Identifier: Q14181
Protein name: DNA polymerase alpha subunit B

Regulation collected from pathway and interaction resources:
- PRIM2 (DNA primase large subunit) activates POLA2 [HINT, SPIKE, Wang; PMID 26975377, 28757209, 34719824, 35578024, 35830881, 37069376, 37506699, 38335062, 17145710]
- FGFR3 (Fibroblast growth factor receptor 3) acts on POLA2 [HPRD, PhosphoPoint, SPIKE; PMID 16169070]
- PRIM1 (DNA primase small subunit) activates POLA2 [SPIKE, Wang; PMID 16189514]
- STK40 (Serine/threonine-protein kinase 40) acts on POLA2 [HPRD, PhosphoPoint, SPIKE; PMID 16169070]
- ULK2 (Serine/threonine-protein kinase ULK2) acts on POLA2 [HPRD, PhosphoPoint, SPIKE; PMID 16169070]
- AR (Androgen receptor) regulates transcription of POLA2 [HTRIdb; PMID 20610535]
- E2F4 (Transcription factor E2F4) induces transcription of POLA2 [DoRothEA-A, HTRIdb, PAZAR, RegNetwork, TRED, DoRothEA confidence A; PMID 17531812]
- Transcription factors without a cited paper, each induces transcription of POLA2: E2F1 [ARACNe-GTEx, PAZAR, RegNetwork, TFactS, TRED, DoRothEA confidence A]
- Small molecules without a cited paper, each acts on POLA2: 119182, 135398738, 60750, 6253, 657237 [CancerDrugsDB]
- Binding partners, no direction known: AKTIP [HPRD, SPIKE; PMID 16169070]; ASCC2 [HPRD, SPIKE; PMID 16169070]; ATP5F1C [HPRD, SPIKE; PMID 16169070]; CPE [HPRD, SPIKE; PMID 16169070]; CRELD1 [HPRD, SPIKE; PMID 16169070]; DDX24 [HPRD, SPIKE; PMID 16169070]; DHX34 [HPRD, SPIKE; PMID 16169070]; EIF6 [HPRD, SPIKE; PMID 16169070]; EZH2 [HPRD, SPIKE; PMID 16169070]; FAM219A [HPRD, SPIKE; PMID 16169070]; HGH1 [HPRD, SPIKE; PMID 16169070, 17145710]; IGFBP3 [HPRD, SPIKE; PMID 16169070]; KLF6 [HPRD, SPIKE; PMID 16169070]; LRPAP1 [HPRD, SPIKE; PMID 16169070]; PRPF38A [HPRD, SPIKE; PMID 16169070]; RBM23 [HPRD, SPIKE; PMID 16169070]; SETDB1 [HPRD, SPIKE; PMID 16169070]; SNU13 [HPRD, SPIKE; PMID 16169070]; XPNPEP1 [HPRD, SPIKE; PMID 16169070]

Intercellular roles and location: intracellular